MNXR136381: fatty acid synthase (n-C16:1)

Reaction: malonyl-CoA (MNXM1106093) + tetradecanoate (MNXM314) + O2 (MNXM735438) + 3 NADPH (MNXM738702) = CO2 (MNXM13) + 3 NADP(+) (MNXM5) + CoA (MNXM727276) + hexadecenoate (MNXM900) + 3 H2O (WATER)
Not balanced or not checked.

The same reaction in each source database:
- ModelSEED rxn10665 (fatty acid synthase (n-C16:1); FAS161): 3 NADPH + O2 + 4 H+ + Malonyl-CoA + Myristic acid = 3 H2O + 3 NADP + CoA + CO2 + hexadecenoate
